Pathway figure: Dynamic mechanisms of inter- and intratumor heterogeneity
Paper: Epigenetic Mechanisms of Escape from BRAF Oncogene Dependency. Mehwish Khaliq, et al. Cancers (Basel). 2019 Oct;11(10):1480. PMC6826668, F1

Caption: Dynamic mechanisms of inter- and intratumor heterogeneity. (A) Intertumor heterogeneity in patients with BRAF-mutant tumors results in a partial response to BRAF and MEK inhibitor therapy. Intratumor heterogeneity in BRAF-mutant tumors comprises of cells at distinct transcriptional cell states due to genetic (green), non-genetic (e.g. pathway rewiring) and epigenetic mechanisms (gradient from yellow to brown). A cell’s BRAF or MAPK dependency can determine its ability to tolerate or adapt to BRAF or MAPK inhibitor therapies. A cell with higher BRAF dependency is more sensitive to short-term BRAF inhibitor therapy (dashed outline), whereas a cell with lower BRAF dependency can better tolerate the drug over time by relying on non-genetic and epigenetic mechanisms. Long-term drug treatment can result in a stable, drug-resistant phenotype, whereas adaptive drug resistance is reversible. (B) Upon drug treatment, drug-tolerant cells can employ non-genetic (relief of MAPK negative feedback, MAPK pathway reactivation, and alternate pathways, such as the PI3K pathway) and epigenetic mechanisms (DNA methylation, histone modifications, histone-modifying enzymes, and RNA-based mechanisms) to escape drug effect. Over time, these drug-tolerant, drug-adaptive mechanisms can ensure cells survive long enough to acquire advantageous mutations that lower the cell’s BRAF dependency and lead to long-term resistance.
